Reaction: (S)-lactate [side 1] + butanoate [side 2] = (S)-lactate [side 2] + butanoate [side 1]
Mass and charge balanced. Transport between compartments.

The same reaction in each source database:
- BiGG: L-Lactate [cytosol] + Butyrate (n-C4:0) [extracellular] = Butyrate (n-C4:0) [cytosol] + L-Lactate [extracellular]
- VMH: Butyrate [cytosol] + L-lactate [extracellular] => L-lactate [cytosol] + Butyrate [extracellular]

Names: Major Facilitator(MFS)
EC numbers: 2.A.1.13.1
Source identifiers: BiGG r2127, VMH r2127
MetaNetX MNXR106029
